PTGDR (prostaglandin D2 receptor (DP))
Signalling relations curated in SPIKE. Organism: Homo sapiens.

Member of: Rhodopsin-alpha (family)